Steroid hormone biosynthesis (KEGG pathway; reactions matched in BKMS-react) (part 2 of 2)

63. 2-Methoxy-17beta-estradiol + UDP-glucuronate <=> 2-Methoxy-estradiol-17beta 3-glucuronide + UDP
   enzyme: glucuronosyltransferase (EC 2.4.1.17) [Homo sapiens UGT1A10, UGT1A1, UGT1A3, UGT1A4, UGT1A5, UGT1A6, UGT1A7, UGT1A8, UGT1A9, UGT2A1, UGT2A2, UGT2A3; Mus musculus Ugt1a1, Ugt1a2, Ugt1a6, Ugt1a7, Ugt1a9, Ugt2a1, Ugt2a2, Ugt2a3, Ugt2b17; Arabidopsis thaliana IPUT1]
   note: natural substrates
   ids: KEGG R04354
64. 2-hydroxyestrogen + S-adenosyl-L-methionine = 2-methoxyestrogen + S-adenosyl-L-homocysteine
   enzyme: catechol O-methyltransferase (EC 2.1.1.6) [Homo sapiens COMT, TOMT; Mus musculus Comt, Tomt]
   note: natural substrates
   ids: KEGG R04764; BRENDA BS395552
65. 2-Hydroxyestrone + S-Adenosyl-L-methionine <=> 2-Methoxyestrone + S-Adenosyl-L-homocysteine
   enzyme: catechol O-methyltransferase (EC 2.1.1.6) [Homo sapiens COMT, TOMT; Mus musculus Comt, Tomt]
   note: natural substrates
   ids: KEGG R04762
66. UDP-D-glucuronate + testosterone = UDP + testosterone 17-O-beta-D-glucuronoside
   enzyme: glucuronosyltransferase (EC 2.4.1.17) [Homo sapiens UGT1A10, UGT1A1, UGT1A3, UGT1A4, UGT1A5, UGT1A6, UGT1A7, UGT1A8, UGT1A9, UGT2A1, UGT2A2, UGT2A3; Mus musculus Ugt1a1, Ugt1a2, Ugt1a6, Ugt1a7, Ugt1a9, Ugt2a1, Ugt2a2, Ugt2a3, Ugt2b17; Arabidopsis thaliana IPUT1]
   note: natural substrates
   ids: KEGG R02502; SABIO-RK 2430; BRENDA BS402159
67. 3beta-hydroxy-5-androsten-17-one + NAD+ = androstendione + NADH + H+
   enzyme: 3beta-hydroxy-DELTA5-steroid dehydrogenase (EC 1.1.1.145) [Homo sapiens HSD3B1, HSD3B2; Mus musculus Hsd3b1, Hsd3b2, Hsd3b3, Hsd3b6]; 3beta-hydroxysteroid 3-dehydrogenase (EC 1.1.1.270) [Homo sapiens HSD3B1, AKR1C1, HSD17B7, DHRS11; Mus musculus Hsd3b1, Hsd3b4, Hsd3b5, Hsd17b7, Dhrs11; Saccharomyces cerevisiae S288C ERG27]; 3(or 17)beta-hydroxysteroid dehydrogenase (EC 1.1.1.51) [Homo sapiens AKR1C1, AKR1C2, AKR1C4, HSD17B1; Mus musculus Hsd17b1]; steroid DELTA-isomerase (EC 5.3.3.1) [Homo sapiens HSD3B1, HSD3B2; Mus musculus Hsd3b1, Hsd3b2, Hsd3b3, Hsd3b6]
   note: NADP+ (see R01839); natural substrates
   ids: KEGG R01837; BRENDA BS403792
68. androstendiol + NAD+ = testosterone + NADH + H+
   enzyme: steroid DELTA-isomerase (EC 5.3.3.1) [Homo sapiens HSD3B1, HSD3B2; Mus musculus Hsd3b1, Hsd3b2, Hsd3b3, Hsd3b6]; 3beta-hydroxy-DELTA5-steroid dehydrogenase (EC 1.1.1.145) [Homo sapiens HSD3B1, HSD3B2; Mus musculus Hsd3b1, Hsd3b2, Hsd3b3, Hsd3b6]
   note: NADPH (see R02500); natural substrates
   ids: KEGG R02499; BRENDA BS404313
69. Tetrahydrocorticosterone + NADP+ <=> 11beta,21-Dihydroxy-5beta-pregnane-3,20-dione + NADPH + H+
   enzyme: 3(or 17)alpha-hydroxysteroid dehydrogenase (EC 1.1.1.209) [Homo sapiens AKR1C1, AKR1C2, AKR1C4, DHRS9, HSD17B6, RDH16, RDH5; Mus musculus Akr1c21, Dhrs9, Hsd17b6, Rdh16, Rdh5]; 3alpha-hydroxysteroid 3-dehydrogenase (Si-specific) (EC 1.1.1.50)
   note: natural substrates
   ids: KEGG R04838; SABIO-RK 4483
70. Tetrahydrocorticosterone + NAD+ <=> 11beta,21-Dihydroxy-5beta-pregnane-3,20-dione + NADH + H+
   enzyme: 3alpha-hydroxysteroid 3-dehydrogenase (Si-specific) (EC 1.1.1.50)
   note: natural substrates
   ids: KEGG R04837
71. Tetrahydrocorticosterone + NADP+ <=> 3alpha,21-Dihydroxy-5beta-pregnane-11,20-dione + NADPH + H+
   enzyme: 11beta-hydroxysteroid dehydrogenase (EC 1.1.1.146) [Homo sapiens HSD11B1; Mus musculus Hsd11b1; Arabidopsis thaliana HSD1]
   note: natural substrates
   ids: KEGG R04840
72. Progesterone + 2 Reduced ferredoxin + Oxygen + 2 H+ <=> 11beta-Hydroxyprogesterone + 2 Oxidized ferredoxin + H2O
   enzyme: steroid 11beta-monooxygenase (EC 1.14.15.4) [Homo sapiens CYP11B1, CYP11B2; Mus musculus Cyp11b2]
   note: natural substrates, protein
   ids: KEGG R02218
73. 11-Deoxycortisol + 2 Reduced ferredoxin + Oxygen + 2 H+ <=> Cortisol + 2 Oxidized ferredoxin + H2O
   enzyme: steroid 11beta-monooxygenase (EC 1.14.15.4) [Homo sapiens CYP11B1, CYP11B2; Mus musculus Cyp11b2]
   note: natural substrates, protein
   ids: KEGG R02843
74. 17alpha-Hydroxyprogesterone + 2 Reduced ferredoxin + Oxygen + 2 H+ <=> 21-Deoxycortisol + 2 Oxidized ferredoxin + H2O
   enzyme: steroid 11beta-monooxygenase (EC 1.14.15.4) [Homo sapiens CYP11B1, CYP11B2; Mus musculus Cyp11b2]
   note: Oxidized ferredoxin is reduced by NADPH (see R01195); natural substrates, protein
   ids: KEGG R03329
75. 11-Deoxycorticosterone + 2 Reduced ferredoxin + Oxygen + 2 H+ <=> Corticosterone + 2 Oxidized ferredoxin + H2O
   enzyme: steroid 11beta-monooxygenase (EC 1.14.15.4) [Homo sapiens CYP11B1, CYP11B2; Mus musculus Cyp11b2]
   note: natural substrates, protein
   ids: KEGG R03851
76. 17alpha,21-Dihydroxypregnenolone + 2 Reduced ferredoxin + Oxygen + 2 H+ <=> 11beta,17alpha,21-Trihydroxypregnenolone + 2 Oxidized ferredoxin + H2O
   enzyme: steroid 11beta-monooxygenase (EC 1.14.15.4) [Homo sapiens CYP11B1, CYP11B2; Mus musculus Cyp11b2]
   note: Oxidized ferredoxin is reduced by NADPH (see R01195); natural substrates, protein
   ids: KEGG R04850
77. 16alpha-Hydroxyandrost-4-ene-3,17-dione + H+ + NADH <=> 16alpha-Hydroxydehydroepiandrosterone + NAD+
   enzyme: 3beta-hydroxy-DELTA5-steroid dehydrogenase (EC 1.1.1.145) [Homo sapiens HSD3B1, HSD3B2; Mus musculus Hsd3b1, Hsd3b2, Hsd3b3, Hsd3b6]; steroid DELTA-isomerase (EC 5.3.3.1) [Homo sapiens HSD3B1, HSD3B2; Mus musculus Hsd3b1, Hsd3b2, Hsd3b3, Hsd3b6]
   note: multi-step reaction (see R03176+R02644); natural substrates, multi-step reaction
   ids: KEGG R04678
78. Cortolone + NAD+ <=> Tetrahydrocortisone + NADH + H+
   enzyme: 3alpha(or 20beta)-hydroxysteroid dehydrogenase (EC 1.1.1.53) [Homo sapiens AKR1C1, AKR1C3, AKR1C4, DHRS9, HSD17B6, HSD17B10, RDH16, RDH5; Mus musculus Dhrs9, Hsd17b6, Hsd17b10, Rdh16, Rdh5]
   note: natural substrates
   ids: KEGG R04831
79. Cortol + NAD+ <=> Urocortisol + NADH + H+
   enzyme: 3alpha(or 20beta)-hydroxysteroid dehydrogenase (EC 1.1.1.53) [Homo sapiens AKR1C1, AKR1C3, AKR1C4, DHRS9, HSD17B6, HSD17B10, RDH16, RDH5; Mus musculus Dhrs9, Hsd17b6, Hsd17b10, Rdh16, Rdh5]
   note: natural substrates
   ids: KEGG R04834
80. 3alpha,11beta,21-Trihydroxy-20-oxo-5beta-pregnan-18-al + NAD+ <=> 11beta,21-Dihydroxy-3,20-oxo-5beta-pregnan-18-al + NADH + H+
   enzyme: 3alpha-hydroxysteroid 3-dehydrogenase (Si-specific) (EC 1.1.1.50)
   note: natural substrates
   ids: KEGG R04835
81. 3alpha,11beta,21-Trihydroxy-20-oxo-5beta-pregnan-18-al + NADP+ <=> 11beta,21-Dihydroxy-3,20-oxo-5beta-pregnan-18-al + NADPH + H+
   enzyme: 3alpha-hydroxysteroid 3-dehydrogenase (Si-specific) (EC 1.1.1.50)
   note: natural substrates
   ids: KEGG R04836
82. 3alpha,20alpha,21-Trihydroxy-5beta-pregnan-11-one + NAD+ <=> 3alpha,21-Dihydroxy-5beta-pregnane-11,20-dione + NADH + H+
   enzyme: 3alpha(or 20beta)-hydroxysteroid dehydrogenase (EC 1.1.1.53) [Homo sapiens AKR1C1, AKR1C3, AKR1C4, DHRS9, HSD17B6, HSD17B10, RDH16, RDH5; Mus musculus Dhrs9, Hsd17b6, Hsd17b10, Rdh16, Rdh5]
   note: natural substrates
   ids: KEGG R04844
83. 11beta,17beta-Dihydroxy-4-androsten-3-one + NADP+ <=> 11beta-Hydroxyandrost-4-ene-3,17-dione + NADPH + H+
   enzyme: 17beta-estradiol 17-dehydrogenase (EC 1.1.1.62) [Homo sapiens AKR1C1, AKR1C2, AKR1C3, AKR1C4, HSD17B11, HSD17B12, HSD17B13, HSD17B1, HSD17B2, HSD17B3, HSD17B7, HSD17B8; Mus musculus Hsd17b11, Hsd17b12, Hsd17b13, Hsd17b1, Hsd17b2, Hsd17b3, Hsd17b7, Hsd17b8, Dhrs11, Hsd17b6, Hsd17b10]
   note: NAD+ (see R08945); natural substrates
   ids: KEGG R08980
84. Estrone + H+ + Oxygen + NADH <=> 2-Hydroxyestrone + NAD+ + H2O
   enzyme: unspecific monooxygenase (EC 1.14.14.1) [Homo sapiens CYP1A1, CYP1A2, CYP1B1, CYP26C1, CYP2A7, CYP2A13, CYP2C8, CYP2C9, CYP2C18, CYP2C19, CYP2D7, CYP2E1; Mus musculus Cyp1a1, Cyp1a2, Cyp1b1, Cyp2c37, Cyp2c38, Cyp2c39, Cyp2c54, Cyp2c55, Cyp26c1, Cyp2a4, Cyp2a5, Cyp2a12; Arabidopsis thaliana CYP86A2, CYP86A4, CYP86A7, CYP86A8; Bacillus subtilis subsp. subtilis str. 168 cypB, cypD]
   note: NADPH (see R02355); natural substrates
   ids: KEGG R02354
85. Estrone + H+ + Oxygen + NADPH <=> 2-Hydroxyestrone + NADP+ + H2O
   enzyme: unspecific monooxygenase (EC 1.14.14.1) [Homo sapiens CYP1A1, CYP1A2, CYP1B1, CYP26C1, CYP2A7, CYP2A13, CYP2C8, CYP2C9, CYP2C18, CYP2C19, CYP2D7, CYP2E1; Mus musculus Cyp1a1, Cyp1a2, Cyp1b1, Cyp2c37, Cyp2c38, Cyp2c39, Cyp2c54, Cyp2c55, Cyp26c1, Cyp2a4, Cyp2a5, Cyp2a12; Arabidopsis thaliana CYP86A2, CYP86A4, CYP86A7, CYP86A8; Bacillus subtilis subsp. subtilis str. 168 cypB, cypD]
   note: NADH (see R02354); natural substrates
   ids: KEGG R02355
86. Estrone + H+ + Oxygen + NADPH <=> 16alpha-Hydroxyestrone + NADP+ + H2O
   enzyme:  (EC 1.14.14); unspecific monooxygenase (EC 1.14.14.1) [Homo sapiens CYP1A1, CYP1A2, CYP1B1, CYP26C1, CYP2A7, CYP2A13, CYP2C8, CYP2C9, CYP2C18, CYP2C19, CYP2D7, CYP2E1; Mus musculus Cyp1a1, Cyp1a2, Cyp1b1, Cyp2c37, Cyp2c38, Cyp2c39, Cyp2c54, Cyp2c55, Cyp26c1, Cyp2a4, Cyp2a5, Cyp2a12; Arabidopsis thaliana CYP86A2, CYP86A4, CYP86A7, CYP86A8; Bacillus subtilis subsp. subtilis str. 168 cypB, cypD]
   note: natural substrates
   ids: KEGG R02356
87. 5beta-androstane-3,17-dione + NADPH = 5beta-androstane-3alpha-ol-17-one + NADP+
   enzyme: indanol dehydrogenase (EC 1.1.1.112) [Homo sapiens AKR1C1, AKR1C2]; carbonyl reductase (NADPH) (EC 1.1.1.184) [Homo sapiens CBR1, CBR3, DHRS4; Mus musculus Cbr1, Cbr2, Cbr3, Dhrs4]; 3(or 17)alpha-hydroxysteroid dehydrogenase (EC 1.1.1.209) [Homo sapiens AKR1C1, AKR1C2, AKR1C4, DHRS9, HSD17B6, RDH16, RDH5; Mus musculus Akr1c21, Dhrs9, Hsd17b6, Rdh16, Rdh5]; 3alpha-hydroxysteroid 3-dehydrogenase (Re-specific) (EC 1.1.1.213); 3alpha-hydroxysteroid 3-dehydrogenase (Si-specific) (EC 1.1.1.50)
   note: natural substrates
   ids: KEGG R04310; SABIO-RK 4009; BRENDA BS187024
88. cortisone + NADPH + H+ = cortisol + NADP+
   enzyme: 11beta-hydroxysteroid dehydrogenase (EC 1.1.1.146) [Homo sapiens HSD11B1; Mus musculus Hsd11b1; Arabidopsis thaliana HSD1]; 11beta-hydroxysteroid dehydrogenase (NAD+) (EC 1.1.1.B40)
   note: NAD+ (see R02834); natural substrates
   ids: KEGG R02836; MetaCyc RXN-12085; SABIO-RK 2701; BRENDA BS370906
89. 5beta-Pregnane-3,20-dione + Acceptor <=> Progesterone + Reduced acceptor
   enzyme: 3-oxo-5beta-steroid 4-dehydrogenase (EC 1.3.99.6)
   note: natural substrates, generic
   ids: KEGG R02215
90. 7alpha-Hydroxytestosterone + Acceptor <=> 7alpha-Hydroxyandrost-4-ene-3,17-dione + Reduced acceptor
   enzyme: no enzyme assigned
   note: natural substrates, generic
   ids: KEGG R04760
91. Estriol + NAD+ <=> 16alpha-Hydroxyestrone + NADH + H+
   enzyme: 17beta-estradiol 17-dehydrogenase (EC 1.1.1.62) [Homo sapiens AKR1C1, AKR1C2, AKR1C3, AKR1C4, HSD17B11, HSD17B12, HSD17B13, HSD17B1, HSD17B2, HSD17B3, HSD17B7, HSD17B8; Mus musculus Hsd17b11, Hsd17b12, Hsd17b13, Hsd17b1, Hsd17b2, Hsd17b3, Hsd17b7, Hsd17b8, Dhrs11, Hsd17b6, Hsd17b10]
   note: natural substrates
   ids: KEGG R04681
92. Estriol + NADP+ <=> 16alpha-Hydroxyestrone + NADPH + H+
   enzyme: 17beta-estradiol 17-dehydrogenase (EC 1.1.1.62) [Homo sapiens AKR1C1, AKR1C2, AKR1C3, AKR1C4, HSD17B11, HSD17B12, HSD17B13, HSD17B1, HSD17B2, HSD17B3, HSD17B7, HSD17B8; Mus musculus Hsd17b11, Hsd17b12, Hsd17b13, Hsd17b1, Hsd17b2, Hsd17b3, Hsd17b7, Hsd17b8, Dhrs11, Hsd17b6, Hsd17b10]
   note: natural substrates
   ids: KEGG R04682
93. Aldosterone <=> Aldosterone hemiacetal
   enzyme:  (EC SPONTANEOUS)
   note: non-enzymatic; natural substrates
   ids: KEGG R08953
94. 20alpha-Hydroxycholesterol + [Reduced NADPH---hemoprotein reductase] + Oxygen <=> 17alpha,20alpha-Dihydroxycholesterol + [Oxidized NADPH---hemoprotein reductase] + H2O
   enzyme: steroid 17alpha-monooxygenase (EC 1.14.14.19) [Homo sapiens CYP17A1; Mus musculus Cyp17a1]
   note: natural substrates, generic, protein
   ids: KEGG R04853
95. 17alpha-Hydroxypregnenolone + NAD+ <=> 17alpha-Hydroxyprogesterone + NADH + H+
   enzyme: steroid DELTA-isomerase (EC 5.3.3.1) [Homo sapiens HSD3B1, HSD3B2; Mus musculus Hsd3b1, Hsd3b2, Hsd3b3, Hsd3b6]; 3beta-hydroxy-DELTA5-steroid dehydrogenase (EC 1.1.1.145) [Homo sapiens HSD3B1, HSD3B2; Mus musculus Hsd3b1, Hsd3b2, Hsd3b3, Hsd3b6]
   note: NADP+ (see R03328)   multi-step reaction (see R03176+R02644); natural substrates, multi-step reaction
   ids: KEGG R03327
96. 17alpha-Hydroxypregnenolone + [Reduced NADPH---hemoprotein reductase] + Oxygen <=> 17alpha,21-Dihydroxypregnenolone + [Oxidized NADPH---hemoprotein reductase] + H2O
   enzyme: steroid 21-monooxygenase (EC 1.14.14.16) [Homo sapiens CYP21A2; Mus musculus Cyp21]
   note: natural substrates, generic, protein
   ids: KEGG R04675
97. Estrone 3-sulfate + H2O <=> Sulfate + Estrone
   enzyme: arylsulfatase (type I) (EC 3.1.6.1) [Homo sapiens ARSF, ARSG, ARSK, ARSL, SULF1, SULF2; Mus musculus Arsg, Arsk, Sulf1, Sulf2]; steryl-sulfatase (EC 3.1.6.2) [Homo sapiens STS; Mus musculus Sts]; cerebroside-sulfatase (EC 3.1.6.8) [Homo sapiens ARSA; Mus musculus Arsa]
   note: natural substrates
   ids: KEGG R03980; MetaCyc RXN-14263; BRENDA BS398868
98. pregnenolone + NAD+ = progesterone + NADH + H+
   enzyme: steroid DELTA-isomerase (EC 5.3.3.1) [Homo sapiens HSD3B1, HSD3B2; Mus musculus Hsd3b1, Hsd3b2, Hsd3b3, Hsd3b6]; no enzyme assigned; 3beta-hydroxy-DELTA5-steroid dehydrogenase (EC 1.1.1.145) [Homo sapiens HSD3B1, HSD3B2; Mus musculus Hsd3b1, Hsd3b2, Hsd3b3, Hsd3b6]; 3(or 17)beta-hydroxysteroid dehydrogenase (EC 1.1.1.51) [Homo sapiens AKR1C1, AKR1C2, AKR1C4, HSD17B1; Mus musculus Hsd17b1]
   note: 3beta-hydroxysteroid dehydrogenase/ Delta5-Delta4-isomerase   two-step reaction; natural substrates
   ids: KEGG R02216; MetaCyc RXN-9722; SABIO-RK 2188; BRENDA BS383305
99. Pregnenolone + [Reduced NADPH---hemoprotein reductase] + Oxygen <=> 21-Hydroxypregnenolone + [Oxidized NADPH---hemoprotein reductase] + H2O
   enzyme: steroid 21-monooxygenase (EC 1.14.14.16) [Homo sapiens CYP21A2; Mus musculus Cyp21]
   note: natural substrates, generic, protein
   ids: KEGG R03784
100. Pregnenolone + NADPH + H+ + Oxygen <=> 7alpha-Hydroxypregnenolone + NADP+ + H2O
   enzyme: 25/26-hydroxycholesterol 7alpha-hydroxylase (EC 1.14.14.29) [Homo sapiens CYP7B1; Mus musculus Cyp7b1]
   note: natural substrates
   ids: KEGG R08943
101. Dehydroepiandrosterone + H+ + Oxygen + NADPH <=> 16alpha-Hydroxydehydroepiandrosterone + NADP+ + H2O
   enzyme:  (EC 1.14.14); unspecific monooxygenase (EC 1.14.14.1) [Homo sapiens CYP1A1, CYP1A2, CYP1B1, CYP26C1, CYP2A7, CYP2A13, CYP2C8, CYP2C9, CYP2C18, CYP2C19, CYP2D7, CYP2E1; Mus musculus Cyp1a1, Cyp1a2, Cyp1b1, Cyp2c37, Cyp2c38, Cyp2c39, Cyp2c54, Cyp2c55, Cyp26c1, Cyp2a4, Cyp2a5, Cyp2a12; Arabidopsis thaliana CYP86A2, CYP86A4, CYP86A7, CYP86A8; Bacillus subtilis subsp. subtilis str. 168 cypB, cypD]
   note: steroid 16alpha-hydroxylase; natural substrates
   ids: KEGG R03408
102. Dehydroepiandrosterone + Oxygen + [Reduced NADPH---hemoprotein reductase] <=> 7alpha-Hydroxydehydroepiandrosterone + [Oxidized NADPH---hemoprotein reductase] + H2O
   enzyme: cholesterol 7alpha-monooxygenase (EC 1.14.14.23) [Homo sapiens CYP7A1; Mus musculus Cyp7a1]
   note: natural substrates, generic, protein
   ids: KEGG R08961
103. pregnenolone sulfate + H2O = pregnenolone + sulfate
   enzyme: steryl-sulfatase (EC 3.1.6.2) [Homo sapiens STS; Mus musculus Sts]
   note: natural substrates
   ids: KEGG R08942; BRENDA BS374416
104. cholesterol sulfate + H2O = cholesterol + sulfate
   enzyme: steryl-sulfatase (EC 3.1.6.2) [Homo sapiens STS; Mus musculus Sts]
   note: natural substrates
   ids: KEGG R08941; BRENDA BS370890
105. androstenedione + reduced acceptor + O2 = testololactone + acceptor + H2O
   enzyme: androst-4-ene-3,17-dione monooxygenase (EC 1.14.99.12)
   note: natural substrates, generic
   ids: KEGG R01833; MetaCyc 1.14.99.12-RXN; BRENDA BR40394,BS375044
106. Androstenedione + [Reduced NADPH---hemoprotein reductase] + Oxygen <=> 7alpha-Hydroxyandrost-4-ene-3,17-dione + [Oxidized NADPH---hemoprotein reductase] + H2O
   enzyme: unspecific monooxygenase (EC 1.14.14.1) [Homo sapiens CYP1A1, CYP1A2, CYP1B1, CYP26C1, CYP2A7, CYP2A13, CYP2C8, CYP2C9, CYP2C18, CYP2C19, CYP2D7, CYP2E1; Mus musculus Cyp1a1, Cyp1a2, Cyp1b1, Cyp2c37, Cyp2c38, Cyp2c39, Cyp2c54, Cyp2c55, Cyp26c1, Cyp2a4, Cyp2a5, Cyp2a12; Arabidopsis thaliana CYP86A2, CYP86A4, CYP86A7, CYP86A8; Bacillus subtilis subsp. subtilis str. 168 cypB, cypD]
   note: CYP2A1; natural substrates, generic, protein
   ids: KEGG R01842
107. 17beta-estradiol + NADP+ = estrone + NADPH + H+
   enzyme: carbonyl reductase (NADPH) (EC 1.1.1.184) [Homo sapiens CBR1, CBR3, DHRS4; Mus musculus Cbr1, Cbr2, Cbr3, Dhrs4]; 3alpha(17beta)-hydroxysteroid dehydrogenase (NAD+) (EC 1.1.1.239) [Homo sapiens AKR1C3, HSD17B2, HSD17B8, HSD17B6, HSD17B10; Mus musculus Hsd17b2, Hsd17b8, Hsd17b6, Hsd17b10]; 3alpha-hydroxysteroid 3-dehydrogenase (EC 1.1.1.357) [Homo sapiens AKR1C1, AKR1C2, AKR1C3, AKR1C4]; 3alpha-hydroxysteroid 3-dehydrogenase (Si-specific) (EC 1.1.1.50); 3(or 17)beta-hydroxysteroid dehydrogenase (EC 1.1.1.51) [Homo sapiens AKR1C1, AKR1C2, AKR1C4, HSD17B1; Mus musculus Hsd17b1]; 17beta-estradiol 17-dehydrogenase (EC 1.1.1.62) [Homo sapiens AKR1C1, AKR1C2, AKR1C3, AKR1C4, HSD17B11, HSD17B12, HSD17B13, HSD17B1, HSD17B2, HSD17B3, HSD17B7, HSD17B8; Mus musculus Hsd17b11, Hsd17b12, Hsd17b13, Hsd17b1, Hsd17b2, Hsd17b3, Hsd17b7, Hsd17b8, Dhrs11, Hsd17b6, Hsd17b10]; testosterone 17beta-dehydrogenase (NADP+) (EC 1.1.1.64) [Homo sapiens AKR1B15, AKR1C3, HSD17B3; Mus musculus Hsd17b3]
   note: NAD+ (see R02352); natural substrates
   ids: KEGG R02353; MetaCyc ESTRADIOL-17-BETA-DEHYDROGENASE-RXN; SABIO-RK 2301; BRENDA BR29326,BS458627_WOP
108. 17beta-estradiol + NAD+ = estrone + NADH + H+
   enzyme: 3beta(or 20alpha)-hydroxysteroid dehydrogenase (EC 1.1.1.210) [Homo sapiens HSD3B1, AKR1C1, AKR1C3, AKR1C4, HSD17B7; Mus musculus Hsd3b1, Hsd3b4, Hsd3b5, Hsd17b7]; 3alpha(17beta)-hydroxysteroid dehydrogenase (NAD+) (EC 1.1.1.239) [Homo sapiens AKR1C3, HSD17B2, HSD17B8, HSD17B6, HSD17B10; Mus musculus Hsd17b2, Hsd17b8, Hsd17b6, Hsd17b10]; NADP-retinol dehydrogenase (EC 1.1.1.300) [Homo sapiens AKR1B10, AKR1B15, AKR1B1, DHRS3, RDH10, RDH11, RDH12, RDH13, RDH14, RDH8; Mus musculus Akr1b1, Dhrs3, Dhrs4, Rdh10, Rdh11, Rdh12, Rdh13, Rdh14]; 3-hydroxyacyl-CoA dehydrogenase (EC 1.1.1.35) [Homo sapiens EHHADH, HSD17B10, HADH; Mus musculus Ehhadh, Hsd17b10, Hadh; Escherichia coli K-12 fadB, fadJ; Arabidopsis thaliana AIM1, MFP2; Bacillus subtilis subsp. subtilis str. 168 fadN]; 3alpha-hydroxysteroid 3-dehydrogenase (EC 1.1.1.357) [Homo sapiens AKR1C1, AKR1C2, AKR1C3, AKR1C4]; 3(or 17)beta-hydroxysteroid dehydrogenase (EC 1.1.1.51) [Homo sapiens AKR1C1, AKR1C2, AKR1C4, HSD17B1; Mus musculus Hsd17b1]; 3alpha(or 20beta)-hydroxysteroid dehydrogenase (EC 1.1.1.53) [Homo sapiens AKR1C1, AKR1C3, AKR1C4, DHRS9, HSD17B6, HSD17B10, RDH16, RDH5; Mus musculus Dhrs9, Hsd17b6, Hsd17b10, Rdh16, Rdh5]; 17beta-estradiol 17-dehydrogenase (EC 1.1.1.62) [Homo sapiens AKR1C1, AKR1C2, AKR1C3, AKR1C4, HSD17B11, HSD17B12, HSD17B13, HSD17B1, HSD17B2, HSD17B3, HSD17B7, HSD17B8; Mus musculus Hsd17b11, Hsd17b12, Hsd17b13, Hsd17b1, Hsd17b2, Hsd17b3, Hsd17b7, Hsd17b8, Dhrs11, Hsd17b6, Hsd17b10]
   note: NADP+ (see R02353); natural substrates
   ids: KEGG R02352; MetaCyc RXN-22013; SABIO-RK 2300; BRENDA BR29326_WOP
109. 11-Deoxycortisol + H+ + NADH <=> 17alpha,21-Dihydroxypregnenolone + NAD+
   enzyme: 3beta-hydroxy-DELTA5-steroid dehydrogenase (EC 1.1.1.145) [Homo sapiens HSD3B1, HSD3B2; Mus musculus Hsd3b1, Hsd3b2, Hsd3b3, Hsd3b6]; steroid DELTA-isomerase (EC 5.3.3.1) [Homo sapiens HSD3B1, HSD3B2; Mus musculus Hsd3b1, Hsd3b2, Hsd3b3, Hsd3b6]
   note: multi-step reaction (see R03176+R02644); natural substrates, multi-step reaction
   ids: KEGG R04849
110. 5alpha-pregnan-3alpha,20alpha-diol + NADP+ = 5alpha-pregnan-20alpha-ol-3-one + NADPH
   enzyme: 3(or 17)alpha-hydroxysteroid dehydrogenase (EC 1.1.1.209) [Homo sapiens AKR1C1, AKR1C2, AKR1C4, DHRS9, HSD17B6, RDH16, RDH5; Mus musculus Akr1c21, Dhrs9, Hsd17b6, Rdh16, Rdh5]; 3alpha-hydroxysteroid 3-dehydrogenase (Re-specific) (EC 1.1.1.213); 3alpha-hydroxysteroid 3-dehydrogenase (EC 1.1.1.357) [Homo sapiens AKR1C1, AKR1C2, AKR1C3, AKR1C4]
   note: natural substrates
   ids: KEGG R08960; SABIO-RK 13064; BRENDA BS187704
111. testosterone + NAD+ = androst-4-ene-3,17-dione + NADH + H+
   enzyme: indanol dehydrogenase (EC 1.1.1.112) [Homo sapiens AKR1C1, AKR1C2]; 3beta(or 20alpha)-hydroxysteroid dehydrogenase (EC 1.1.1.210) [Homo sapiens HSD3B1, AKR1C1, AKR1C3, AKR1C4, HSD17B7; Mus musculus Hsd3b1, Hsd3b4, Hsd3b5, Hsd17b7]; 3alpha(17beta)-hydroxysteroid dehydrogenase (NAD+) (EC 1.1.1.239) [Homo sapiens AKR1C3, HSD17B2, HSD17B8, HSD17B6, HSD17B10; Mus musculus Hsd17b2, Hsd17b8, Hsd17b6, Hsd17b10]; 3alpha-hydroxysteroid 3-dehydrogenase (EC 1.1.1.357) [Homo sapiens AKR1C1, AKR1C2, AKR1C3, AKR1C4]; 3(or 17)beta-hydroxysteroid dehydrogenase (EC 1.1.1.51) [Homo sapiens AKR1C1, AKR1C2, AKR1C4, HSD17B1; Mus musculus Hsd17b1]; 17beta-estradiol 17-dehydrogenase (EC 1.1.1.62) [Homo sapiens AKR1C1, AKR1C2, AKR1C3, AKR1C4, HSD17B11, HSD17B12, HSD17B13, HSD17B1, HSD17B2, HSD17B3, HSD17B7, HSD17B8; Mus musculus Hsd17b11, Hsd17b12, Hsd17b13, Hsd17b1, Hsd17b2, Hsd17b3, Hsd17b7, Hsd17b8, Dhrs11, Hsd17b6, Hsd17b10]; testosterone 17beta-dehydrogenase (NADP+) (EC 1.1.1.64) [Homo sapiens AKR1B15, AKR1C3, HSD17B3; Mus musculus Hsd17b3]
   note: NADP+ (see R01838); natural substrates
   ids: KEGG R01836; MetaCyc 1.1.1.51-RXN_WOP,TESTOSTERONE-17-BETA-DEHYDROGENASE-RXN; SABIO-RK 1915; BRENDA BR29275
112. testosterone + NADP+ = androstenedione + NADPH + H+
   enzyme: 11beta-hydroxysteroid dehydrogenase (EC 1.1.1.146) [Homo sapiens HSD11B1; Mus musculus Hsd11b1; Arabidopsis thaliana HSD1]; estradiol 17alpha-dehydrogenase (EC 1.1.1.148); carbonyl reductase (NADPH) (EC 1.1.1.184) [Homo sapiens CBR1, CBR3, DHRS4; Mus musculus Cbr1, Cbr2, Cbr3, Dhrs4]; alcohol dehydrogenase (NADP+) (EC 1.1.1.2) [Homo sapiens AKR1A1, AKR7A3; Mus musculus Akr1a1; Saccharomyces cerevisiae S288C ADH6, ADH7, YPR1; Escherichia coli K-12 ahr, dkgA, dkgB, gpr, yahK, yeaE, yqhD]; 3(or 17)alpha-hydroxysteroid dehydrogenase (EC 1.1.1.209) [Homo sapiens AKR1C1, AKR1C2, AKR1C4, DHRS9, HSD17B6, RDH16, RDH5; Mus musculus Akr1c21, Dhrs9, Hsd17b6, Rdh16, Rdh5]; 3alpha-hydroxysteroid 3-dehydrogenase (Re-specific) (EC 1.1.1.213); 3alpha(17beta)-hydroxysteroid dehydrogenase (NAD+) (EC 1.1.1.239) [Homo sapiens AKR1C3, HSD17B2, HSD17B8, HSD17B6, HSD17B10; Mus musculus Hsd17b2, Hsd17b8, Hsd17b6, Hsd17b10]; 3alpha-hydroxysteroid 3-dehydrogenase (Si-specific) (EC 1.1.1.50); 3(or 17)beta-hydroxysteroid dehydrogenase (EC 1.1.1.51) [Homo sapiens AKR1C1, AKR1C2, AKR1C4, HSD17B1; Mus musculus Hsd17b1]; 17beta-estradiol 17-dehydrogenase (EC 1.1.1.62) [Homo sapiens AKR1C1, AKR1C2, AKR1C3, AKR1C4, HSD17B11, HSD17B12, HSD17B13, HSD17B1, HSD17B2, HSD17B3, HSD17B7, HSD17B8; Mus musculus Hsd17b11, Hsd17b12, Hsd17b13, Hsd17b1, Hsd17b2, Hsd17b3, Hsd17b7, Hsd17b8, Dhrs11, Hsd17b6, Hsd17b10]; testosterone 17beta-dehydrogenase (NADP+) (EC 1.1.1.64) [Homo sapiens AKR1B15, AKR1C3, HSD17B3; Mus musculus Hsd17b3]
   note: NAD+ (see R01836); natural substrates
   ids: KEGG R01838; MetaCyc 1.1.1.51-RXN,1.1.1.64-RXN; SABIO-RK 1917; BRENDA BR29315
113. testosterone + NADPH + H+ = 5alpha-dihydrotestosterone + NADP+
   enzyme: 3-oxo-5alpha-steroid 4-dehydrogenase (NADP+) (EC 1.3.1.22) [Homo sapiens SRD5A1, SRD5A2, SRD5A3; Mus musculus Srd5a1, Srd5a2, Srd5a3; Arabidopsis thaliana DET2]; 3-oxo-5alpha-steroid 4-dehydrogenase (acceptor) (EC 1.3.99.5)
   note: natural substrates
   ids: KEGG R02497; MetaCyc RXN66-343; SABIO-RK 11551; BRENDA BS258429
114. testosterone + NADPH + H+ = (5beta,17beta)-17-hydroxyandrostan-3-one + NADP+
   enzyme: DELTA4-3-oxosteroid 5beta-reductase (EC 1.3.1.3) [Homo sapiens AKR1D1; Mus musculus Akr1d1; Arabidopsis thaliana VEP1]
   note: natural substrates
   ids: KEGG R02498; SABIO-RK 10859; BRENDA BS258366
115. Testosterone + [Reduced NADPH---hemoprotein reductase] + Oxygen <=> 7alpha-Hydroxytestosterone + [Oxidized NADPH---hemoprotein reductase] + H2O
   enzyme: unspecific monooxygenase (EC 1.14.14.1) [Homo sapiens CYP1A1, CYP1A2, CYP1B1, CYP26C1, CYP2A7, CYP2A13, CYP2C8, CYP2C9, CYP2C18, CYP2C19, CYP2D7, CYP2E1; Mus musculus Cyp1a1, Cyp1a2, Cyp1b1, Cyp2c37, Cyp2c38, Cyp2c39, Cyp2c54, Cyp2c55, Cyp26c1, Cyp2a4, Cyp2a5, Cyp2a12; Arabidopsis thaliana CYP86A2, CYP86A4, CYP86A7, CYP86A8; Bacillus subtilis subsp. subtilis str. 168 cypB, cypD]
   note: natural substrates, generic, protein
   ids: KEGG R02503
116. 3alpha,21-Dihydroxy-5beta-pregnane-11,20-dione + NAD+ <=> 21-Hydroxy-5beta-pregnane-3,11,20-trione + NADH + H+
   enzyme: 3alpha-hydroxysteroid 3-dehydrogenase (Si-specific) (EC 1.1.1.50)
   note: natural substrates
   ids: KEGG R04842
117. 3alpha,21-Dihydroxy-5beta-pregnane-11,20-dione + NADP+ <=> 21-Hydroxy-5beta-pregnane-3,11,20-trione + NADPH + H+
   enzyme: 3alpha-hydroxysteroid 3-dehydrogenase (Si-specific) (EC 1.1.1.50)
   note: natural substrates
   ids: KEGG R04843
118. 11beta-Hydroxyprogesterone + [Reduced NADPH---hemoprotein reductase] + Oxygen <=> Corticosterone + [Oxidized NADPH---hemoprotein reductase] + H2O
   enzyme: steroid 21-monooxygenase (EC 1.14.14.16) [Homo sapiens CYP21A2; Mus musculus Cyp21]
   note: natural substrates, generic, protein
   ids: KEGG R03849
119. cortisol + NAD+ = cortisone + NADH
   enzyme:  (EC 1.1.1); 11beta-hydroxysteroid dehydrogenase (EC 1.1.1.146) [Homo sapiens HSD11B1; Mus musculus Hsd11b1; Arabidopsis thaliana HSD1]; 3(or 17)beta-hydroxysteroid dehydrogenase (EC 1.1.1.51) [Homo sapiens AKR1C1, AKR1C2, AKR1C4, HSD17B1; Mus musculus Hsd17b1]; 11beta-hydroxysteroid dehydrogenase (NAD+) (EC 1.1.1.B40)
   note: NADP+ (see R02836); natural substrates
   ids: KEGG R02834; SABIO-RK 2700; BRENDA BS370905
120. cortisol + NADPH = 11beta,17,21-trihydroxy-5beta-pregnane-3,20-dione + NADP+
   enzyme: DELTA4-3-oxosteroid 5beta-reductase (EC 1.3.1.3) [Homo sapiens AKR1D1; Mus musculus Akr1d1; Arabidopsis thaliana VEP1]
   note: natural substrates
   ids: KEGG R02841; SABIO-RK 2706; BRENDA BS388394
121. Cortisol + H+ + NADH <=> 11beta,17alpha,21-Trihydroxypregnenolone + NAD+
   enzyme: 3beta-hydroxy-DELTA5-steroid dehydrogenase (EC 1.1.1.145) [Homo sapiens HSD3B1, HSD3B2; Mus musculus Hsd3b1, Hsd3b2, Hsd3b3, Hsd3b6]; steroid DELTA-isomerase (EC 5.3.3.1) [Homo sapiens HSD3B1, HSD3B2; Mus musculus Hsd3b1, Hsd3b2, Hsd3b3, Hsd3b6]
   note: NADPH (see R02842)   multi-step reaction (see R03176+R02644); natural substrates, multi-step reaction
   ids: KEGG R02840
122. Cortisol <=> 11beta-Hydroxyandrost-4-ene-3,17-dione
   enzyme: no enzyme assigned
   note: incomplete reaction; natural substrates
   ids: KEGG R08995
123. 21-Deoxycortisol + [Reduced NADPH---hemoprotein reductase] + Oxygen <=> Cortisol + [Oxidized NADPH---hemoprotein reductase] + H2O
   enzyme: steroid 21-monooxygenase (EC 1.14.14.16) [Homo sapiens CYP21A2; Mus musculus Cyp21]
   note: natural substrates, generic, protein
   ids: KEGG R02838
124. 21-Deoxycortisol + [Oxidized NADPH---hemoprotein reductase] + H2O <=> 11beta-Hydroxyprogesterone + [Reduced NADPH---hemoprotein reductase] + Oxygen
   enzyme: steroid 17alpha-monooxygenase (EC 1.14.14.19) [Homo sapiens CYP17A1; Mus musculus Cyp17a1]
   note: natural substrates, generic, protein
   ids: KEGG R04852
125. Tetrahydrocortisone + NAD+ <=> 17alpha,21-Dihydroxy-5beta-pregnane-3,11,20-trione + NADH + H+
   enzyme: 3alpha-hydroxysteroid 3-dehydrogenase (Re-specific) (EC 1.1.1.213); 3alpha-hydroxysteroid 3-dehydrogenase (Si-specific) (EC 1.1.1.50)
   note: natural substrates
   ids: KEGG R04829; SABIO-RK 11522
126. Urocortisol + NADP+ <=> Dihydrocortisol + NADPH + H+
   enzyme: 3alpha-hydroxysteroid 3-dehydrogenase (Si-specific) (EC 1.1.1.50)
   note: natural substrates
   ids: KEGG R04833; SABIO-RK 4478
127. Urocortisol + NAD+ <=> Dihydrocortisol + NADH + H+
   enzyme: 3alpha-hydroxysteroid 3-dehydrogenase (Si-specific) (EC 1.1.1.50)
   note: natural substrates
   ids: KEGG R04832
128. 11beta,21-Dihydroxy-3,20-oxo-5beta-pregnan-18-al + NADP+ <=> Aldosterone + NADPH + H+
   enzyme: DELTA4-3-oxosteroid 5beta-reductase (EC 1.3.1.3) [Homo sapiens AKR1D1; Mus musculus Akr1d1; Arabidopsis thaliana VEP1]
   note: natural substrates
   ids: KEGG R03713
129. progesterone + reduced acceptor + O2 = 11alpha-hydroxyprogesterone + acceptor + H2O
   enzyme: progesterone 11alpha-monooxygenase (EC 1.14.99.14)
   note: natural substrates, generic
   ids: KEGG R02214; MetaCyc PROGESTERONE-11-ALPHA-MONOOXYGENASE-RXN; BRENDA BR40393,BS415731
130. progesterone + NADPH = 20alpha-hydroxyprogesterone + NADP+
   enzyme: 20alpha-hydroxysteroid dehydrogenase (EC 1.1.1.149) [Homo sapiens AKR1C1; Mus musculus Akr1c18]; prostaglandin-E2 9-reductase (EC 1.1.1.189) [Homo sapiens CBR1; Mus musculus Cbr1]; 3beta(or 20alpha)-hydroxysteroid dehydrogenase (EC 1.1.1.210) [Homo sapiens HSD3B1, AKR1C1, AKR1C3, AKR1C4, HSD17B7; Mus musculus Hsd3b1, Hsd3b4, Hsd3b5, Hsd17b7]; 3alpha(17beta)-hydroxysteroid dehydrogenase (NAD+) (EC 1.1.1.239) [Homo sapiens AKR1C3, HSD17B2, HSD17B8, HSD17B6, HSD17B10; Mus musculus Hsd17b2, Hsd17b8, Hsd17b6, Hsd17b10]; 3beta-hydroxysteroid 3-dehydrogenase (EC 1.1.1.270) [Homo sapiens HSD3B1, AKR1C1, HSD17B7, DHRS11; Mus musculus Hsd3b1, Hsd3b4, Hsd3b5, Hsd17b7, Dhrs11; Saccharomyces cerevisiae S288C ERG27]; 3alpha-hydroxysteroid 3-dehydrogenase (EC 1.1.1.357) [Homo sapiens AKR1C1, AKR1C2, AKR1C3, AKR1C4]; 3(or 17)beta-hydroxysteroid dehydrogenase (EC 1.1.1.51) [Homo sapiens AKR1C1, AKR1C2, AKR1C4, HSD17B1; Mus musculus Hsd17b1]; 3alpha(or 20beta)-hydroxysteroid dehydrogenase (EC 1.1.1.53) [Homo sapiens AKR1C1, AKR1C3, AKR1C4, DHRS9, HSD17B6, HSD17B10, RDH16, RDH5; Mus musculus Dhrs9, Hsd17b6, Hsd17b10, Rdh16, Rdh5]; 17beta-estradiol 17-dehydrogenase (EC 1.1.1.62) [Homo sapiens AKR1C1, AKR1C2, AKR1C3, AKR1C4, HSD17B11, HSD17B12, HSD17B13, HSD17B1, HSD17B2, HSD17B3, HSD17B7, HSD17B8; Mus musculus Hsd17b11, Hsd17b12, Hsd17b13, Hsd17b1, Hsd17b2, Hsd17b3, Hsd17b7, Hsd17b8, Dhrs11, Hsd17b6, Hsd17b10]; DELTA4-3-oxosteroid 5beta-reductase (EC 1.3.1.3) [Homo sapiens AKR1D1; Mus musculus Akr1d1; Arabidopsis thaliana VEP1]
   note: NAD+ (see R02207); natural substrates
   ids: KEGG R02209; MetaCyc RXN-21985; SABIO-RK 2181; BRENDA BS187276,BS188322,BS258423
131. progesterone + NADH = 20alpha-hydroxyprogesterone + NAD+
   enzyme: 20alpha-hydroxysteroid dehydrogenase (EC 1.1.1.149) [Homo sapiens AKR1C1; Mus musculus Akr1c18]; 3beta(or 20alpha)-hydroxysteroid dehydrogenase (EC 1.1.1.210) [Homo sapiens HSD3B1, AKR1C1, AKR1C3, AKR1C4, HSD17B7; Mus musculus Hsd3b1, Hsd3b4, Hsd3b5, Hsd17b7]; 3alpha-hydroxysteroid 3-dehydrogenase (EC 1.1.1.357) [Homo sapiens AKR1C1, AKR1C2, AKR1C3, AKR1C4]; 3(or 17)beta-hydroxysteroid dehydrogenase (EC 1.1.1.51) [Homo sapiens AKR1C1, AKR1C2, AKR1C4, HSD17B1; Mus musculus Hsd17b1]; 3alpha(or 20beta)-hydroxysteroid dehydrogenase (EC 1.1.1.53) [Homo sapiens AKR1C1, AKR1C3, AKR1C4, DHRS9, HSD17B6, HSD17B10, RDH16, RDH5; Mus musculus Dhrs9, Hsd17b6, Hsd17b10, Rdh16, Rdh5]; 17beta-estradiol 17-dehydrogenase (EC 1.1.1.62) [Homo sapiens AKR1C1, AKR1C2, AKR1C3, AKR1C4, HSD17B11, HSD17B12, HSD17B13, HSD17B1, HSD17B2, HSD17B3, HSD17B7, HSD17B8; Mus musculus Hsd17b11, Hsd17b12, Hsd17b13, Hsd17b1, Hsd17b2, Hsd17b3, Hsd17b7, Hsd17b8, Dhrs11, Hsd17b6, Hsd17b10]
   note: NADP+ (see R02209); natural substrates
   ids: KEGG R02207; MetaCyc RXN-21985_WOP,RXN-22017; SABIO-RK 2179; BRENDA BS187276_WOP,BS188322_WOP
132. progesterone + NADPH + H+ = 5alpha-pregnan-3-20-dione + NADP+
   enzyme: 3-oxo-5alpha-steroid 4-dehydrogenase (NADP+) (EC 1.3.1.22) [Homo sapiens SRD5A1, SRD5A2, SRD5A3; Mus musculus Srd5a1, Srd5a2, Srd5a3; Arabidopsis thaliana DET2]; 3-oxo-5alpha-steroid 4-dehydrogenase (acceptor) (EC 1.3.99.5)
   note: natural substrates
   ids: KEGG R02208; MetaCyc PROGESTERONE-5-ALPHA-REDUCTASE-RXN; SABIO-RK 2180; BRENDA BS258427
133. progesterone + NADPH + H+ = 5beta-pregnane-3,20-dione + NADP+
   enzyme: DELTA4-3-oxosteroid 5beta-reductase (EC 1.3.1.3) [Homo sapiens AKR1D1; Mus musculus Akr1d1; Arabidopsis thaliana VEP1];  (EC 1.3.1.M16); 3-oxo-5beta-steroid 4-dehydrogenase (EC 1.3.99.6); 3alpha-hydroxysteroid 3-dehydrogenase (Re-specific) (EC 1.1.1.213); 3alpha-hydroxysteroid 3-dehydrogenase (Si-specific) (EC 1.1.1.50)
   note: natural substrates
   ids: KEGG R02219; MetaCyc RXN-9726; SABIO-RK 2191; BRENDA BS389592
134. 21-Hydroxypregnenolone + NAD+ <=> 11-Deoxycorticosterone + NADH + H+
   enzyme: 3beta-hydroxy-DELTA5-steroid dehydrogenase (EC 1.1.1.145) [Homo sapiens HSD3B1, HSD3B2; Mus musculus Hsd3b1, Hsd3b2, Hsd3b3, Hsd3b6]; steroid DELTA-isomerase (EC 5.3.3.1) [Homo sapiens HSD3B1, HSD3B2; Mus musculus Hsd3b1, Hsd3b2, Hsd3b3, Hsd3b6]
   note: NADP+ (see R04164)   multi-step reaction (see R03176+R02644); natural substrates, multi-step reaction
   ids: KEGG R04163
135. 5alpha-pregnan-20alpha-ol-3-one + NADP+ = 5alpha-pregnan-3,20-dione + NADPH
   enzyme: 20alpha-hydroxysteroid dehydrogenase (EC 1.1.1.149) [Homo sapiens AKR1C1; Mus musculus Akr1c18]; 3alpha-hydroxysteroid 3-dehydrogenase (EC 1.1.1.357) [Homo sapiens AKR1C1, AKR1C2, AKR1C3, AKR1C4]
   note: natural substrates
   ids: KEGG R08958; SABIO-RK 15529; BRENDA BS372151
Gene names in square brackets are Swiss-Prot proteins with that EC number.